Complex: Syndecan-1-syntenin-1-ALIX complex
Organism: Mus musculus
Complex Portal accession: CPX-3283

Exosome complex that is assembled in the multivesicular body (MVB) membrane and chaperoned to the exosome by the ESCRT-III machinery. A potential regulator of membrane trafficking and heparan sulphate-assisted signalling.

Gene Ontology: syndecan-syntenin-ALIX complex (GO:1990562); chaperone binding (GO:0051087); extracellular vesicular exosome assembly (GO:0071971)

Components:
1. Sdcbp (Syntenin-1, UniProt O08992)
2. Sdc1 (Syndecan-1, UniProt P18828)
3. Pdcd6ip (Programmed cell death 6-interacting protein, UniProt Q9WU78)

Evidence: biological system reconstruction evidence based on orthology evidence used in manual assertion (ECO:0005544)
References: PMID 16533050, PMID 22743708